unguisin J biosynthetic gene cluster (FunBGCs FBGC00696)

Organism: Aspergillus heteromorphus CBS 117.55
Core enzymes: NRPS

Genes, in cluster order
- ungA'' (BO70DRAFT_419708; XP_025401701.1): nonribosomal peptide synthetase UngA''
- ungB'' (BO70DRAFT_419711; XP_025401702.1): major facilitator superfamily transporter UngB''
- ungC'' (BO70DRAFT_286302; XP_025401703.1): alanine racemase UngC''
- ungD'' (BO70DRAFT_393890; XP_025401704.1): metallo-beta-lactamase-like hydrolase UngD''

References: doi:10.3762/bjoc.20.32